MNXR207018: reaction in the MetaNetX namespace

Reaction: triol metabolite of pravastatin (MNXM1583135) [side 1] + H(+) (MNXM1) [side 2] + ADP (MNXM40333) [side 2] + phosphate (MNXM9) [side 2] = triol metabolite of pravastatin (MNXM1583135) [side 2] + ATP (MNXM3) [side 2] + H2O (WATER) [side 2]
Mass and charge balanced. Transport between compartments.
Compounds:
- triol metabolite of pravastatin (MNXM1583135; vmhM:tripvs), C23H37NaO9, charge 0, SMILES CCC(C)C(=O)OC1CC(O)C(O)C2=CC(O)C(C)C(CCC(O)CC(O)CC(=O)[O-])C21.[Na+]
- H(+) (MNXM1; mnx:PROTON), H, charge 1, SMILES [H+]
- ADP (MNXM40333; chebi:456216), C10H12N5O10P2, charge -3, SMILES NC1=NC=NC2=C1N=CN2[C@@H]1O[C@H](COP(=O)([O-])OP(=O)([O-])[O-])[C@@H](O)[C@H]1O
- phosphate (MNXM9; chebi:43474), HO4P, charge -2, SMILES [H]OP(=O)([O-])[O-]
- ATP (MNXM3; chebi:30616), C10H12N5O13P3, charge -4, SMILES NC1=NC=NC2=C1N=CN2[C@@H]1O[C@H](COP(=O)([O-])OP(=O)([O-])OP(=O)([O-])[O-])[C@@H](O)[C@H]1O
- H2O (WATER; mnx:WATER), H2O, charge 0, SMILES [H]O[H]

The same reaction in each source database:
- VMH TRIPVSteb: Water [cytosol] + ATP [cytosol] + triol metabolite of pravastatin [cytosol] => h [cytosol] + ADP [cytosol] + hydrogenphosphate [cytosol] + triol metabolite of pravastatin [extracellular]
